SLC6A11 (Homo sapiens): relations recorded in Comparative Toxicogenomics Database
Gene-to-gene relations here were derived automatically, often by joining two papers through a shared chemical. They need not mean that one gene acts on the other.

SLC6A11 changes the state of CHRNA5 [PMID 8388298, 21748804]; CHRNB1 [PMID 8388298, 21748804]; GABBR1 [PMID 11125035, 15627515, 21748804]; GABBR2 [PMID 11125035, 15627515, 21748804]; GABRA1 [PMID 1977069, 9316872, 10825391, 11137757, 11812690, 12939268 and 11 more]; GABRA2 [PMID 10683198, 21748804, 29038840]; GABRA4 [PMID 18762200, 21748804, 29038840]; GABRA6 [PMID 9316872, 21748804, 29038840]; GABRB1 [PMID 1977069, 10683198, 10825391, 21111751, 21748804, 29038840]; GABRB2 [PMID 11137757, 11812690, 12939268, 14637376, 18275132, 20819908 and 7 more]; GABRB3 [PMID 9316872, 18762200, 21111751, 21748804, 29038840]; GABRD [PMID 18762200, 21748804, 29038840]; GABRE [PMID 21748804]; GABRG1 [PMID 21748804, 29038840]; GABRG2 [PMID 9316872, 11137757, 11812690, 12939268, 14637376, 18275132 and 8 more].
SLC6A11 has its expression controlled by NOG [PMID 27188386].
SLC6A11 is affected by 17beta-estradiol [PMID 18692832]; 2,3,7,8-tetrachlorodibenzodioxine [PMID 20106945]; 2-palmitoylglycerol [PMID 37199045]; 4,4'-sulfonyldiphenol [PMID 31601247]; Aflatoxin B2 alpha [PMID 30157460]; Lactic Acid [PMID 30851411]; Resveratrol [PMID 23557933]; S-(1,2-dichlorovinyl)-L-cysteine [PMID 35811015]; aflatoxin B1 [PMID 30157460]; benzo[a]pyrene [PMID 27901495]; benzo[e]pyrene [PMID 30157460]; cobalt dichloride [PMID 17553155]; dorsomorphin [PMID 27188386]; ethylparaben [PMID 37690743]; lead(0) [PMID 28903495]; lipopolysaccharide [PMID 21219332, 35811015]; methapyrilene [PMID 30157460]; phenylmercury acetate [PMID 26272509, 27188386]; progesterone [PMID 18692832]; quercetin [PMID 21632981]; sodium arsenite [PMID 34032870]; valproic acid [PMID 15901671, 28001369]; zidovudine [PMID 24292225].